Gata6 (MGI:MGI:107516)
GO-CAM causal activity model. Organism: Mus musculus.

Annotated activities:
- Gata6 has DNA binding [PMID 11733512]
- Gata6 has DNA-binding transcription factor activity [PMID 16621466]
- Gata6 has DNA-binding transcription factor activity; input Wnt7b [PMID 11914369]
- Gata6 has DNA-binding transcription factor activity, RNA polymerase II-specific [PMID 8660897]
- Gata6 has RNA polymerase II cis-regulatory region sequence-specific DNA binding [PMID 21350014]
- Gata6 has RNA polymerase II cis-regulatory region sequence-specific DNA binding; input Wnt7b [PMID 16199866]
- Gata6 has RNA polymerase II cis-regulatory region sequence-specific DNA binding; input Wnt2 [PMID 16621466]
- Gata6 has RNA polymerase II cis-regulatory region sequence-specific DNA binding; input Gata4 [PMID 15987774]
- Gata6 has chromatin binding [PMID 16199866]
- Gata6 acts causally upstream of or within in utero embryonic development [PMID 9832509]
- Gata6 acts causally upstream of or within endodermal cell fate determination [PMID 20308546]
- Gata6 acts causally upstream of or within intestinal epithelial cell differentiation [PMID 9566909]
- Gata6 acts causally upstream of or within positive regulation of transcription by RNA polymerase II (input Wnt2) [PMID 16621466]
- Gata6 acts causally upstream of or within epithelial cell differentiation (occurs in pancreas) [PMID 16887115]
- Gata6 acts causally upstream of or within positive regulation of transcription by RNA polymerase II (input Scd1) [PMID 17164424]
- Gata6 acts causally upstream of or within animal organ formation (results in formation of anatomical entity pancreas) [PMID 16887115]
- Gata6 acts causally upstream of or within pancreas development (results in development of pancreas) [PMID 16887115]
- Gata6 acts causally upstream of or within cardiac muscle tissue development (results in development of cardiac muscle tissue) [PMID 20705924]
- Gata6 acts causally upstream of or within regulation of gene expression (occurs in embryonic stem cell; input Mesp2) [PMID 18400219]
- Gata6 acts causally upstream of or within positive regulation of DNA-templated transcription [PMID 11733512]
- Gata6 acts causally upstream of or within regulation of gene expression (occurs in embryonic stem cell; input Hand2) [PMID 18400219]
- Gata6 acts causally upstream of or within positive regulation of transcription by RNA polymerase II (input Foxa2) [PMID 9832509]
- Gata6 acts causally upstream of or within positive regulation of transcription by RNA polymerase II (input Hopx) [PMID 16510470]
- Gata6 acts causally upstream of or within regulation of gene expression (occurs in embryonic stem cell; input Nkx2-5) [PMID 18400219]
- Gata6 acts causally upstream of or within club cell differentiation (occurs in lung; results in acquisition of features of club cell) [PMID 17164424]
- Gata6 acts causally upstream of or within type B pancreatic cell differentiation (occurs in pancreas) [PMID 16887115]
- Gata6 acts causally upstream of or within cellular response to BMP stimulus [PMID 20501701]
- Gata6 acts causally upstream of or within positive regulation of transcription by RNA polymerase II (input Afp) [PMID 9832509]
- Gata6 acts causally upstream of or within regulation of gene expression (occurs in embryonic stem cell; input Mesp1) [PMID 18400219]
- Gata6 acts causally upstream of or within positive regulation of transcription by RNA polymerase II (input Hnf4a) [PMID 9832509]
- Gata6 acts causally upstream of or within cardiac muscle hypertrophy in response to stress [PMID 20705924]
- Gata6 acts causally upstream of or within endodermal cell differentiation (occurs in embryo) [PMID 9832509]
- Gata6 acts causally upstream of or within liver development (results in development of hepatic primordium) [PMID 15767668]
- Gata6 acts causally upstream of or within regulation of gene expression (occurs in embryonic stem cell; input Isl1) [PMID 18400219]
- Gata6 acts causally upstream of or within cellular response to gonadotropin stimulus [PMID 9231805]
- Gata6 acts causally upstream of or within tube morphogenesis [PMID 18400219]
- Gata6 acts causally upstream of or within regulation of gene expression (occurs in embryonic stem cell; input Mef2c) [PMID 18400219]
- Gata6 acts causally upstream of or within positive regulation of cardiac muscle cell proliferation [PMID 19084512]
- Gata6 acts causally upstream of or within regulation of gene expression (occurs in embryonic stem cell; input Tbx20) [PMID 18400219]
- Gata6 acts causally upstream of or within positive regulation of transcription by RNA polymerase II (input Gata4) [PMID 9832509]
- Gata6 acts causally upstream of or within positive regulation of transcription by RNA polymerase II (input Sftpc) [PMID 16510470]
- Gata6 acts causally upstream of or within positive regulation of transcription by RNA polymerase II (input Dpp4) [PMID 17164424]
- Gata6 acts causally upstream of or within positive regulation of transcription by RNA polymerase II (input Sftpa1) [PMID 16510470]
- Gata6 acts causally upstream of or within positive regulation of transcription by RNA polymerase II (input Gcg) [PMID 15539431]
- Gata6 acts causally upstream of or within regulation of gene expression (occurs in embryonic stem cell; input Gata5) [PMID 18400219]
- Gata6 acts causally upstream of or within pancreatic A cell differentiation (occurs in pancreas) [PMID 16887115]
- Gata6 acts causally upstream of or within cardiac muscle cell differentiation (results in acquisition of features of muscle cell) [PMID 18400219]
- Gata6 acts causally upstream of or within phospholipid metabolic process (occurs in pulmonary alveolar epithelial cell; occurs in lung) [PMID 17164424]
- Gata6 acts causally upstream of or within liver development (results in development of foregut epithelium) [PMID 15767668]
- Gata6 acts causally upstream of or within type II pneumocyte differentiation (occurs in lung; results in acquisition of features of pulmonary alveolar epithelial cell) [PMID 17164424]
- Gata6 acts causally upstream of or within response to estrogen [PMID 9231805]
- Gata6 acts causally upstream of or within cardiac muscle cell differentiation (results in acquisition of features of epiblast cell) [PMID 18400219]
- Gata6 acts causally upstream of or within regulation of gene expression (occurs in embryonic stem cell; input Hand1) [PMID 18400219]
- Gata6 acts causally upstream of or within positive regulation of transcription by RNA polymerase II (input Sftpb) [PMID 16510470]
- Gata6 acts causally upstream of or within positive regulation of transcription by RNA polymerase II [PMID 9832509]
- Gata6 acts causally upstream of or within lung saccule development (results in development of lung) [PMID 17164424]
- Gata6 acts causally upstream of or within regulation of gene expression (occurs in embryonic stem cell; input Tbx5) [PMID 18400219]
- Gata6 has protein binding [PMID 11724781]
- Gata6 has protein binding; input Nkx2-1 [PMID 11733512]
- Gata6 has protein binding; input Lmcd1 [PMID 16199866]
- Gata6 has sequence-specific DNA binding; input Wnt7b [PMID 11914369]
- Gata6 has transcription cis-regulatory region binding [PMID 9566909]
- Gata6 has transcription factor binding; input Nkx2-2 [PMID 16887115]
Other statements:
- Gata6 (located in nucleus (part of gut absorptive cell)) [PMID 16940177]
- Gata6 (located in nucleus (part of heart)) [PMID 20705924]
- Gata6 (located in nucleus) [PMID 12130579]
- Gata6 (part of transcription regulator complex) [PMID 17164424]